Automatic matches of the figure's words to Homo sapiens gene names (unchecked): HMGCR, CAD, KLHL27

Caption: Representation of secondary metabolic pathway genes and tissue specific expression in response to MeJA and wounding in Bacopa monnieri. Systematic representation of the cytoplasmic mevalonic acid pathway, phenylpropanoid and monolignoid biosynthesis pathway genes. Enzymes were highlighted and marked according to their tissue specific expression in the shoot and root tissue along with their up-regulation after exogenous MeJA application and Wounding in Bacopa monnieri. The relative expression of selected transcripts were represented in comparison to actin and ubiquitin taken as an internal control
Paper: Comparative transcriptome analysis of shoot and root tissue of Bacopa monnieri identifies potential genes related to triterpenoid saponin biosynthesis. Gajendra Singh Jeena, et al. BMC Genomics. 2017;18:490. PMC5490213, F5
Pathway figure: Representation of secondary metabolic pathway genes and tissue specific expression in response to MeJA and wounding in Bacopa monnieri
